Probable phospholipid-transporting ATPase IIB (gene ATP9B, UniProt A1A4J6, BMDBP00157)

Organism: Bos taurus
Type: enzyme
EC: 7.6.2.1
General function: Inorganic ion transport and metabolism

Associated metabolites
Magnesium; ADP; Phosphate